Reaction: (2E)-2-methylbut-2-enoyl-CoA (MNXM1364002) + 13-hydroxylupanine (MNXM1371287) = CoA (MNXM727276) + 13-[(E)-2-methylcrotonoyl]oxylupanine (MNXM731160)
Mass and charge balanced.
Compounds:
- (2E)-2-methylbut-2-enoyl-CoA (MNXM1364002; chebi:57337), C26H38N7O17P3S, charge -4, SMILES C/C=C(\C)C(=O)SCCNC(=O)CCNC(=O)[C@H](O)C(C)(C)COP(=O)([O-])OP(=O)([O-])OC[C@H]1O[C@@H](N2C=NC3=C2N=CN=C3N)[C@H](O)[C@@H]1OP(=O)([O-])[O-]
- 13-hydroxylupanine (MNXM1371287; metacycM:13-HYDROXYLUPININE), C15H25N2O2, charge 1, SMILES O=C1CCCC2C3CC(CN12)C1C[C@H](O)CC[NH+]1C3
- CoA (MNXM727276; chebi:57287), C21H32N7O16P3S, charge -4, SMILES CC(C)(COP(=O)([O-])OP(=O)([O-])OC[C@H]1O[C@@H](N2C=NC3=C2N=CN=C3N)[C@H](O)[C@@H]1OP(=O)([O-])[O-])[C@@H](O)C(=O)NCCC(=O)NCCS
- 13-[(E)-2-methylcrotonoyl]oxylupanine (MNXM731160; metacycM:CPD-8918), C20H31N2O3, charge 1, SMILES C/C=C(\C)C(=O)O[C@@H]1CC[NH+]2CC3CC(CN4C(=O)CCCC34)C2C1

The same reaction in each source database:
- MetaCyc: (E)-2-methylcrotonoyl-CoA + 13-hydroxylupanine => 13-[(E)-2-methylcrotonoyl]oxylupanine + coenzyme A
- ModelSEED: 13-Hydroxylupinine + Tiglyl-CoA = CoA + 13-[(E)-2-methylcrotonoyl]oxylupanine

Names: 13-hydroxylupanine O-tigloyltransferase; (E)-2-methylcrotonoyl-CoA:13-hydroxylupanine O-2-methylcrotonoyltransferase; 13-hydroxylupanine acyltransferase; RXN-8694.c; tigloyl-CoA:13-hydroxylupanine O-tigloyltransferase
EC numbers: 2.3.1.93 (13-hydroxylupanine O-tigloyltransferase)
Source identifiers: MetaCyc RXN-8694, ModelSEED rxn25076
MetaNetX MNXR122427
